Organism: Homo sapiens

Ligands in cell-cell communication lists:
CEACAM16 (Cell adhesion molecule CEACAM16): listed by CellTalkDB, ConnectomeDB2025, LIANA consensus; inferred from the human pair; PMID 25080593
CEACAM8 (Cell adhesion molecule CEACAM8): listed by Cellinker (via LIANA), NicheNet v2

Receptor: TECTB
Protein name: Beta-tectorin